L19_leader regulon
Lactobacillus salivarius subsp. salivarius UCC118, RegPrecise 3

Biological process: Ribosome biogenesis
Regulator family: RF00556
Regulog: L19_leader - Lactobacillaceae
Regulator type: RNA regulatory element
Size: 1 genes in 1 operons
Method: comparative genomics reconstruction; positions are relative to the first gene's start codon

Regulated operons:
Operon rplS
  Element: CGATATTCCGCTGCA... at -50 (score 30.2)
  rplS (LSL_0636): LSU ribosomal protein L19p
